CCDC117 (Homo sapiens): relations recorded in Comparative Toxicogenomics Database
This database curates links between chemicals and genes. Its gene-to-gene pairs are inferred by rule, often only because both genes are linked to the same chemical, so the cited papers may not show a direct effect.

CCDC117 has its expression controlled by INS [PMID 28628672].
CCDC117 has its state changed by AQP7 [PMID 11972053, 32406909]; AQP9 [PMID 11972053, 19341753, 32406909]; AS3MT [PMID 28537708, 32406909]; CTSL [PMID 23968587, 32406909]; GSTO1 [PMID 16930657, 32406909]; OGA; PNP [PMID 12928150, 19248796, 32406909]; SLCO1B1 [PMID 16479312, 32406909].
CCDC117 is affected by 2-methylcholine [PMID 21179406]; 3-isobutyl-1-methyl-7H-xanthine [PMID 28628672]; Delta(9)-tetrahydrocannabinol [PMID 26504004]; FR900359 [PMID 37730182]; Resveratrol [PMID 19167446]; acrylamide [PMID 28959563, 32763439]; arsenite(3-) [PMID 32406909]; benzo[a]pyrene [PMID 20064835, 22228805, 27901495]; bisphenol A [PMID 28628672]; butanal [PMID 26079696]; caffeine [PMID 35688186]; cisplatin [PMID 27392435]; copper(II) sulfate [PMID 19549813]; coumestrol [PMID 19167446]; dexamethasone [PMID 28628672]; doxorubicin [PMID 29803840]; enzyme inhibitor [PMID 23301498]; ethyl methanesulfonate [PMID 23649840]; gallic acid [PMID 34408198]; indometacin [PMID 28628672]; methyl methanesulfonate [PMID 23649840]; testosterone [PMID 33359661]; valproic acid [PMID 23179753].
CCDC117 is in a complex with G3BP1.